Automatic matches of the figure's words to Homo sapiens gene names (unchecked): CTNNB1, EPCAM, LEF1, ADAM17, FHL2, EGFR, EGF, CDH2, NANOG, SOX2
Automatic matches of the figure's words to Mus musculus gene names (unchecked): Rip, Ctnnb1, Epcam, Lef1, ras, Myc, Adam17, Fhl2, Egfr, Egf, Cdh2, Nanog, Sox2

Caption: Roles of EpCAM in cancer development and progression. a EpCAM on CSCs membrane surface was cleaved by ADAM17 and γ-secretase, generating EpICD. Most of the EpICD is degraded by proteasome, while the remaining EpICD can bind with FHL2, β-catenin and Lef-1, forming the trans-nuclear complex to activate proliferation and pluripotency related genes. b EpEX/EGFR pathway and EpICD trans-nuclear complex can promote cell proliferation. EGF and TGF-β pathway can regulate EMT markers and EpCAM expression. c In hypoxic condition, EpCAM is upregulated in ATP-high state, whereas in ATP-low situation, HIF-1α is upregulated. CAIX is overexpressed mediated by HIF-1α. CAIX+, together with higher EpCAM and K19 expression HCC subgroup exhibited with high resistance to chemoembolization. Additionally, N-glycosylated EpCAM can regulate HIF-1α and promote EMT and stemness related properties. d MHC-I/TCR interaction serves as T cell activation signals. While activated EpEX/EGFR/ERK pathway results in reduction of PD-L1 ubiquitination degradation. PD-L1 on tumor surface hampers activation of CD8+ T cells and leading to immune escape. CAIX carbonic anhydrase-IX, ECM extracellular matrix, FHL2 four and a half LIM domain protein 2, HIF-1α hypoxia inducible factor 1α, K19 keratin 19, Lef-1 lymphoid enhancer factor 1
Paper: Understanding the versatile roles and applications of EpCAM in cancers: from bench to bedside. Yiyang Liu, et al. Exp Hematol Oncol. 2022;11:97. PMC9650829, F2
Pathway figure: Understanding the versatile roles and applications of EpCAM in cancers: from bench to bedside
